Pathway: biotin biosynthesis
Organism: Bacillus cereus (strain AH187)

Class: Cofactor biosynthesis

Member: Putative 8-amino-7-oxononanoate synthase, gene bioF (BCAH187_A4251), UniProt B7HNN4, EC 2.3.1.47
  6-carboxyhexanoyl-[ACP] + L-alanine + H(+) = (8S)-8-amino-7-oxononanoate + holo-[ACP] + CO2 [RHEA:42288]
  Cofactors: pyridoxal 5'-phosphate

Sub-pathway: biotin from 7,8-diaminononanoate
Step 2 of 2: Biotin synthase, gene bioB (BCAH187_A4248), UniProt B7HNN1, EC 2.8.1.6
  (4R,5S)-dethiobiotin + (sulfur carrier)-SH + 2 reduced [2Fe-2S]-[ferredoxin] + 2 S-adenosyl-L-methionine = (sulfur carrier)-H + biotin + 2 5'-deoxyadenosine + 2 L-methionine + 2 oxidized [2Fe-2S]-[ferredoxin] [RHEA:22060]
  Cofactors: [4Fe-4S] cluster, [2Fe-2S] cluster
  Evidence for the pathway: by sequence model
